ZRANB2-DT (Homo sapiens): relations recorded in Comparative Toxicogenomics Database

ZRANB2-DT is affected by O-methyleugenol [PMID 32234424]; aflatoxin B1 [PMID 32234424]; aristolochic acid A [PMID 33212167]; cisplatin [PMID 27594783]; propofol [PMID 35238236].